Organism: Homo sapiens
Source: UniProt keyword, keyword

Members (66):
1. ADCY3, ADIPOQ, ADRB3, AFF4, AGRP, ALMS1, ARL6, ASIP, BBIP1, BBS1, BBS10, BBS12, BBS2, BBS4, BBS5, BBS7, BBS9, CARTPT, CCDC28B, CELA2A, CEP19, CEP290, CFAP418, CNR1, CPE, DYRK1B, EIF2S3, ENPP1, ENPP2, FTO, GNAS, HDAC8, IFT172, IFT27, IFT74, INPP5E, KIDINS220, KIF7, LAS1L, LEP, LEPR, LIPE, LZTFL1, MAGEL2, MC4R, MKKS, MKS1, MRAP2, NR0B2, NTRK2
2. PCSK1, PNPLA3, POMC, PPARG, RETN, SDCCAG8, SLC6A14, TMEM67, TRIM32, TTC21B, TTC8, TUB, UCP1, UCP3, VPS13B, WDPCP

Category: Obesity